MNXR202254: reaction in the MetaNetX namespace

Reaction: sulfate (MNXM58) [side 1] + glyoxylate (MNXM69) [side 2] = sulfate (MNXM58) [side 2] + glyoxylate (MNXM69) [side 1]
Mass and charge balanced. Transport between compartments.

The same reaction in each source database:
- Rhea 75287: glyoxylate(in) + sulfate(out) = glyoxylate(out) + sulfate(in)
